Pathway figure: Model of canonical inflammasome activation involving regulation of autophagy induced by Ehrlichia
Paper: Emerging Roles of Autophagy and Inflammasome in Ehrlichiosis. Tyler R. Tominello, et al. Front Immunol. 2019;10:1011. PMC6517498, Figure 2
Candidate Homo sapiens genes, from OCR of the figure and alias matching: TLR9, IL1B, MYD88

Caption: Model of canonical inflammasome activation involving regulation of autophagy induced by Ehrlichia. The canonical iflammasome activation pathway proposed in Ehrlichia infection involves two steps. In the first step, Ehrlichia invade the target cell and induce TLR9/MyD88 downstream targets to activate NF-κB. Activated NF-κB function as a transcription factor to upregulate NRLP3 complexes, pro-IL1β and pro-IL-18. In the second step, NRLP3 inflammasomes would be activated after recognition of Ehrlichial PAMPS which are secreted to the cytosol via type I and IV secretion systems. Accumulation of mtDAMPS originated by inhibition of autophagy via MyD88/mTORC1 signaling would also induce inflammasome activation. Inflammasome activation results in activation of caspase-1 that subsequently induces cleavage of pro-IL1β and pro-IL-18 into their mature forms. Mature IL-1β and IL-18 are then secreted to the extracellular space to contribute to the establishment of a pro-inflammatory environment. Direct arrow: positive regulation; blocking arrow: negative regulation; question mark (?) means hypothetical, and not experimentally proven.
